proanthocyanidins biosynthesis from flavanols

13 reactions in ModelSEED biochemistry, ordered through shared intermediates.

1. RXN-10693.c (rxn21053): 3 H+ + Anthocyanidins <=> CPD-10414
2. RXN-10691.c (rxn21046): CPD-10359 + CPD-10414 <=> 2 H+ + PA-N
3. RXN-9723.c (rxn21054): 5 H+ + Ephdine <=> (-)-Epigallocatechin. EC 1.3.1.77
4. RXN-9724.c (rxn21055): 4 H+ + Pelargonidin <=> epi-Afzelechin. EC 1.3.1.77
5. RXN-10693.c.metaexp.CPD-591_CPD-7630 (rxn37029): 5 H+ + IdB 1027 <=> (-)-Epicatechin
6. RXN-10692.c (rxn21050): CPD-11512 <=> CPD-10359
7. unnamed reaction (rxn43402): UDP-glucose + CPD-10359 <=> UDP + H+ + 2R-3S-Flavan-3-O-glucosides
8. unnamed reaction (rxn47395): O2 + 6 H+ + 2R-3S-Flavan-3-O-glucosides + 2R-3R-Flavan-3-O-glucosides <=> 2 H2O + 2 beta-D-Glucose + PA-N
9. unnamed reaction (rxn43292): CPD-10414 + 2 NAD-P-OR-NOP <=> 2 H+ + 2 NADH-P-OR-NOP + 3-OH-Anthocyanidins
10. unnamed reaction (rxn45950): CPD-19723 <=> H2O + 3-OH-Anthocyanidins
11. unnamed reaction (rxn46039): UDP-glucose + CPD-10414 <=> UDP + H+ + 2R-3R-Flavan-3-O-glucosides. EC 2.4.1.M12
12. unnamed reaction (rxn48050): H2O + NADP + CPD-10359 <=> NADPH + H+ + CPD-11512
13. unnamed reaction (rxn48203): O2 + 2-Oxoglutarate + CPD-11512 <=> H2O + CO2 + Succinate + CPD-19723

Classes: Flavonoid Biosynthesis; Phenylpropanoid Derivative Biosynthesis; Secondary Metabolite Biosynthesis